Organism: Drosophila melanogaster

Components:
PIG-K (Putative GPI-anchor transamidase, UniProt Q8T4E1)
PIG-S (UniProt Q9VC10)
PIG-U (UniProt Q9VLK0)
PIG-T (UniProt Q9W3G0)
GAA1 (UniProt Q9W464)

EC: 3
Evidence: biological system reconstruction evidence based on inference from background scientific knowledge used in manual assertion (ECO:0005547)
References: PMID 23250212, PMID 33496978

Complex: GPI-anchor transamidase complex
Complex Portal accession: CPX-2687
Also called: Glycosylphosphatidylinositol transamidase complex; GPI-T complex

Transamidase enzyme complex that transfers the glycosylphosphatidylinositol (GPI) lipid to the newly made GPI protein in the endoplasmic reticulum, replacing the C-terminal GPI attachment signal peptide of a protein with the lipid. GPI is a complex glycolipid with a core structure, phosphoethanolamine-6-mannose-alpha1,2-mannose-alpha1,6-mannose-alpha1,4-glucosamine-alpha1,6-inositol-phospholipid that functions as a membrane anchor for many cell surface proteins.

Gene Ontology: GPI-anchor transamidase complex (GO:0042765); attachment of GPI anchor to protein (GO:0016255); GPI-anchor transamidase activity (GO:0003923); endoplasmic reticulum membrane (GO:0005789)